Left side:
- 12alpha-hydroxy-3-oxo-5beta-cholan-24-oate [12α-hydroxy-3-oxo-5β-cholan-24-oate]: CHEBI:87734; formula C24H37O4, charge -1; SMILES C[C@H](CCC(=O)[O-])[C@H]1CC[C@H]2[C@@H]3CC[C@@H]4CC(=O)CC[C@]4(C)[C@H]3C[C@H](O)[C@]12C
- NADPH [NADPH(4−)]: CHEBI:57783; formula C21H26N7O17P3, charge -4; SMILES NC(=O)C1=CN([C@@H]2O[C@H](COP(=O)([O-])OP(=O)([O-])OC[C@H]3O[C@@H](n4cnc5c(N)ncnc54)[C@H](OP(=O)([O-])[O-])[C@@H]3O)[C@@H](O)[C@H]2O)C=CC1
- H(+) [hydron]: CHEBI:15378; formula H, charge 1; SMILES [H+]
Right side:
- isodeoxycholate [3β,12α-dihydroxy-5β-cholan-24-oate]: CHEBI:87733; formula C24H39O4, charge -1; SMILES C[C@H](CCC(=O)[O-])[C@H]1CC[C@H]2[C@@H]3CC[C@@H]4C[C@@H](O)CC[C@]4(C)[C@H]3C[C@H](O)[C@]12C
- NADP(+) [NADP(3−)]: CHEBI:58349; formula C21H25N7O17P3, charge -3; SMILES NC(=O)c1ccc[n+]([C@@H]2O[C@H](COP(=O)([O-])OP(=O)([O-])OC[C@H]3O[C@@H](n4cnc5c(N)ncnc54)[C@H](OP(=O)([O-])[O-])[C@@H]3O)[C@@H](O)[C@H]2O)c1
Reaction SMILES (left to right): [H][C@]12CC[C@]3([H])[C@]([H])(C[C@H](O)[C@@]4(C)[C@@]3([H])CC[C@]4([H])[C@H](C)CCC(=O)[O-])[C@@]1(C)CCC(=O)C2.NC(=O)C1=CN([C@@H]2O[C@H](COP(=O)([O-])OP(=O)([O-])OC[C@H]3O[C@@H](N4C=NC5=C4N=CN=C5N)[C@H](OP(=O)([O-])[O-])[C@@H]3O)[C@@H](O)[C@H]2O)C=CC1.[H+]>>[H][C@]12CC[C@]3([H])[C@]([H])(C[C@H](O)[C@@]4(C)[C@@]3([H])CC[C@]4([H])[C@H](C)CCC(=O)[O-])[C@@]1(C)CC[C@H](O)C2.NC(=O)C1=CC=C[N+]([C@@H]2O[C@H](COP(=O)([O-])OP(=O)([O-])OC[C@H]3O[C@@H](N4C=NC5=C4N=CN=C5N)[C@H](OP(=O)([O-])[O-])[C@@H]3O)[C@@H](O)[C@H]2O)=C1
Status: approved, chemically balanced.

Enzymes curated in Swiss-Prot (2 proteins, 2 organisms):
- Eggerthella lenta (strain ATCC 25559 / DSM 2243 / CCUG 17323 / JCM 9979 / KCTC 3265 / NCTC 11813 / VPI 0255 / 1899 B) (Eubacterium lentum): Elen_1325, 3beta-hydroxysteroid dehydrogenase 2 (C8WGQ3; physiological direction left-to-right; experimental; PMID:26192599)
- Mediterraneibacter gnavus (strain ATCC 29149 / DSM 114966 / JCM 6515 / VPI C7-9) (Ruminococcus gnavus): RUMGNA_00694, 3beta-hydroxysteroid dehydrogenase (A7AZH2; physiological direction left-to-right; experimental; PMID:26192599)

Literature: PMID:26192599

These participants make up RHEA:47488: 12alpha-hydroxy-3-oxo-5beta-cholan-24-oate + NADPH + H(+) = isodeoxycholate + NADP(+)
